WW domain-binding protein 2
KEGG ortholog K22524
Symbol: WBP2

## Diseases
Deafness, autosomal recessive (H00605)

## Functional classification
KEGG Orthology (KO) > Brite Hierarchies > Protein families: signaling and cellular processes > Domain-containing proteins not elsewhere classified
Domain-containing proteins not elsewhere classified > Other domain-containing proteins > WW domain-containing proteins

## Genes in model organisms
Homo sapiens (human): WBP2
Mus musculus (house mouse): Wbp2
Drosophila melanogaster (fruit fly): Wbp2
Caenorhabditis elegans (nematode): C18B2.4, wbp-2
Rattus norvegicus (rat): Wbp2
Danio rerio (zebrafish): wbp2

## References
Chen HI et al. Characterization of the WW domain of human yes-associated protein and its polyproline-containing ligands. J Biol Chem 272:17070-7 (1997) PMID:9202023
Dhananjayan SC et al. WW domain binding protein-2, an E6-associated protein interacting protein, acts as a coactivator of estrogen and progesterone receptors. Mol Endocrinol 20:2343-54 (2006) doi:10.1210/me.2005-0533
